Caption: Propanoate metabolism pathway (A) and TCA cycle (B). The target enzymes were marked red.
Paper: Integrated 16S rRNA sequencing and metabolomics analysis to investigate the antidepressant role of Yang-Xin-Jie-Yu decoction on microbe-gut-metabolite in chronic unpredictable mild stress-induced depression rat model. Xing-Qiu Liang, et al. Front Pharmacol. 2022;13:972351. PMC9565485, F11
Pathway figure: Integrated 16S rRNA sequencing and metabolomics analysis to investigate the antidepressant role of Yang-Xin-Jie-Yu decoction on microbe-gut-metabolite in chronic unpredictable mild stress-induced depression rat model
